Selenocysteine
Rattus norvegicus, Comparative Toxicogenomics Database, MeSH D017279

Selenocysteine results in increased expression of mRNA:
- Gsta2, Gsta3, Gsta5, Gstp1 (PMID 12034368)

Selenocysteine analog results in decreased activity of protein:
- Alad (PMID 14630126)
